Tungsten
KEGG compound C00753

## Properties
  Formula: W
  Exact mass: 183.9509
  Mol weight: 183.84

## Comment
  Tungsten and tungsten compounds
  Usually existing as tungstate

## Cross-references
  CAS: 7440-33-7
  PubChem: 4015
  ChEBI: 27998
  NIKKAJI: J54.229F
